Pathway: glycolysis
Organism: Pasteurella multocida (strain Pm70)

Class: Carbohydrate degradation

Sub-pathway: D-glyceraldehyde 3-phosphate and glycerone phosphate from D-glucose
Step 2 of 4: Glucose-6-phosphate isomerase, gene pgi (PM0416), UniProt Q9CNL2, EC 5.3.1.9
  alpha-D-glucose 6-phosphate = beta-D-fructose 6-phosphate [RHEA:11816]
  Location: Cytoplasm
  Evidence for the pathway: by sequence model
Step 3 of 4: ATP-dependent 6-phosphofructokinase, gene pfkA (PM0069), UniProt Q9CPH2, EC 2.7.1.11
  beta-D-fructose 6-phosphate + ATP = beta-D-fructose 1,6-bisphosphate + ADP + H(+) [RHEA:16109]
  Cofactors: Mg(2+)
  Regulation: Allosterically activated by ADP and other diphosphonucleosides, and allosterically inhibited by phosphoenolpyruvate.
  Location: Cytoplasm
  Evidence for the pathway: by sequence model

Sub-pathway: D-glyceraldehyde 3-phosphate from glycerone phosphate
Step 1 of 1: Triosephosphate isomerase, gene tpiA (PM1311), UniProt P57936, EC 5.3.1.1
  D-glyceraldehyde 3-phosphate = dihydroxyacetone phosphate [RHEA:18585]
  Location: Cytoplasm
  Function: Involved in the gluconeogenesis. Catalyzes stereospecifically the conversion of dihydroxyacetone phosphate (DHAP) to D-glyceraldehyde-3-phosphate (G3P).
  Evidence for the pathway: by sequence model

Sub-pathway: pyruvate from D-glyceraldehyde 3-phosphate
Step 2 of 5: Phosphoglycerate kinase, gene pgk (PM1860), UniProt P57973, EC 2.7.2.3
  (2R)-3-phosphoglycerate + ATP = (2R)-3-phospho-glyceroyl phosphate + ADP [RHEA:14801]
  Location: Cytoplasm
Step 3 of 5: 2,3-bisphosphoglycerate-dependent phosphoglycerate mutase, gene gpmA (PM1506), UniProt Q9CKU9, EC 5.4.2.11
  (2R)-2-phosphoglycerate = (2R)-3-phosphoglycerate [RHEA:15901]
  Evidence for the pathway: by sequence model
Step 4 of 5: Enolase, gene eno (PM1871), UniProt P57975, EC 4.2.1.11
  (2R)-2-phosphoglycerate = phosphoenolpyruvate + H2O [RHEA:10164]
  Cofactors: Mg(2+)
  Location: Cytoplasm. Secreted. Cell surface
  Evidence for the pathway: by sequence model
